Organism: Dictyostelium discoideum (Social amoeba)

Sub-pathway: S-adenosyl-L-methionine from L-methionine
Step 1 of 1: S-adenosylmethionine synthase, gene metK, UniProt Q54F07, EC 2.5.1.6
  L-methionine + ATP + H2O = S-adenosyl-L-methionine + phosphate + diphosphate [RHEA:21080]
  Cofactors: Mg(2+), K(+)
  Evidence for the pathway: by similarity

Pathway: S-adenosyl-L-methionine biosynthesis (amino-acid biosynthesis) in Dictyostelium discoideum (Social amoeba).
